Organism: Bacillus subtilis 168
Source: SubtiWiki

Genes in order:
1. acoA (BSU_08060): acetoin dehydrogenase E1 component (TPP-dependent alpha subunit)
2. acoB (BSU_08070): acetoin dehydrogenase E1 component (TPP-dependent beta subunit)
3. acoC (BSU_08080): acetoin dehydrogenase E2 component (dihydrolipoamide acetyltransferase)
4. acoL (BSU_08090): acetoin dehydrogenase E3 component (dihydrolipoamide dehydrogenase)

Activated by: acoR
Repressed by: ccpA
Indirect positive regulation: fnr
Sigma factor: sigL

Operon: acoA to acoL operon
